pinaverium
Mus musculus, Comparative Toxicogenomics Database, MeSH C013199

Effects on cell and tissue processes:
- pinaverium inhibits the reaction [oligomycin A results in increased negative regulation of ATP biosynthetic process], in Myocytes, Cardiac, Cell Line (PMID 28942281)
- pinaverium inhibits the reaction [Oxygen deficiency results in increased negative regulation of ATP biosynthetic process], in Myocytes, Cardiac, Cell Line (PMID 28942281)
- pinaverium results in decreased positive regulation of mitochondrial membrane potential, in Myocytes, Cardiac, Cell Line (PMID 28942281)
